A biochemical reaction

Equation:
S-Adenosyl-L-methionine + rRNA <=> S-Adenosyl-L-homocysteine + rRNA containing N1-methylguanine

Compounds:
S-Adenosyl-L-methionine (C00019, C15H22N6O5S)
S-Adenosyl-L-homocysteine (C00021, C14H20N6O5S)
rRNA (C00240, C15H25O16P2R3)
rRNA containing N1-methylguanine (C04152, C11H16N5O8P(C5H8O6PR)n(C5H8O6PR)n)

Substrate-product pairs:
S-Adenosyl-L-methionine / S-Adenosyl-L-homocysteine (RC00003)

The reaction described above: S-adenosyl-L-methionine:rRNA (guanine-N1-)-methyltransferase
KEGG reaction R07233

Enzymes:
23S rRNA (guanine745-N1)-methyltransferase (EC 2.1.1.187)
23S rRNA (guanine748-N1)-methyltransferase (EC 2.1.1.188)

Orthologs:
23S rRNA (guanine745-N1)-methyltransferase (rlmA1, K00563): E. coli rlmA
23S rRNA (guanine748-N1)-methyltransferase (rlmA2, K14336)

Comment:
general reaction
The enzyme ec 2.1.1.187 specifically methylates guanine745 at N1 in 23S rRNA.
The enzyme ec 2.1.1.188 specifically methylates guanine748 at N1 in 23S rRNA.

Cross-references:
RHEA: 42903 42907
